VDAC1
Organism: Homo sapiens
Identifier: P21796
Protein name: Non-selective voltage-gated ion channel VDAC1

Regulation collected from pathway and interaction resources:
- GSK3B (Glycogen synthase kinase-3 beta) inhibits VDAC1 [PhosphoSite, REACH, SPIKE, Sparser; PMID 18381814, 25296756, 19720099, 21530686, 22995655, 23993956, 26883165, 29682501, 16288047]
- BCL2L1 (Bcl-2-like protein 1) inhibits VDAC1 [HINT, HPRD, SIGNOR, SPIKE; PMID 10365962, 10737788, 12767928, 15637055, 20080789, 16189514, 17209561]
- NEK1 (Serine/threonine-protein kinase Nek1) inhibits VDAC1 [PhosphoSite, REACH, RLIMS-P, SIGNOR, Sparser, iPTMnet; PMID 19158487, 20230784, 25545271, 22988443, 24970796, 30542671]
- BAX (Apoptosis regulator BAX) activates VDAC1 [HINT, HPRD, MPPI, SIGNOR, SPIKE; PMID 12767928, 15637055, 9843949, 10365962, 16189514]
- BAK1 (Bcl-2 homologous antagonist/killer) activates VDAC1 [HPRD, MPPI, SPIKE; PMID 10639121, 9843949, 10365962]
- BCL2L11 (Bcl-2-like protein 11) activates VDAC1 [HPRD, SPIKE; PMID 12118373]
- FAM162A (Protein FAM162A) activates VDAC1 [SIGNOR; PMID 15082785]
- MYC (Myc proto-oncogene protein) activates VDAC1 [SPIKE; PMID 17093053]
- PRKCE (Protein kinase C epsilon type) acts on VDAC1 [HPRD, PhosphoPoint; PMID 12663490]
- PRKN (E3 ubiquitin-protein ligase parkin) inhibits VDAC1 [SPIKE; PMID 20098416]
- SGK1 (Serine/threonine-protein kinase Sgk1) inhibits VDAC1 [REACH, SIGNOR, Sparser; PMID 30929899]
- SOD1 (Superoxide dismutase [Cu-Zn]) inhibits VDAC1 [KEGG, SIGNOR; PMID 20797535]
- TSPO2 (Translocator protein 2) activates VDAC1 [SIGNOR; PMID 30061676]
- Signalling regulators without a cited paper, each inhibits VDAC1: BCL2, IGFALS [KEGG]
- Signalling regulators without a cited paper, each activates VDAC1: MAPK8 [Wang]; PPID [KEGG-MEDICUS]
- AR (Androgen receptor) regulates transcription of VDAC1 [HTRIdb; PMID 20610535]
- FOXP3 (Forkhead box protein P3) regulates transcription of VDAC1 [HTRIdb; PMID 20554955]
- PPARG (Peroxisome proliferator-activated receptor gamma) induces transcription of VDAC1 [GOA; PMID 29182484]
- hsa-miR-197 targets the mRNA of VDAC1 [miRTarBase; PMID 32210729]
- hsa-miR-29a-3p targets the mRNA of VDAC1 [miRTarBase; PMID 22952654]
- hsa-miR-7-5p targets the mRNA of VDAC1 [miRTarBase; PMID 26801612]
- Phosphorylation at Ser13 by GSK3B [PhosphoSite]
- Phosphorylation at Ser104 by SGK1 [REACH, SIGNOR, Sparser; PMID 30929899]
- Phosphorylation at Thr107 by GSK3B [PhosphoSite]
- Phosphorylation at Ser193 by NEK1 [PhosphoSite, REACH, RLIMS-P, SIGNOR, Sparser; PMID 19158487, 20230784, 22988443, 24970796, 25545271, 30542671]
- Binding partners, no direction known: CKMT1B [HPRD, SPIKE; PMID 11602586, 7525559, 16189514]; DYNLT1 [HPRD, Lit-BM-17; PMID 12009301]; DYNLT3 [HPRD, SPIKE; PMID 12009301, 16189514]; GSN [HPRD, SPIKE; PMID 11039896, 17254575]; HK1 [HPRD, Lit-BM-17, SPIKE; PMID 10978502, 22304920, 16189514]; RAF1 [BioGRID, HPRD; PMID 12079506]; TOMM20 [HINT, HPRD, SPIKE; PMID 35271311, 9119086, 16189514]; VDAC1 [DIP, HINT, IntAct, Lit-BM-17; PMID 18832158, 28608415]

Intercellular roles and location: intracellular, plasma membrane, transmembrane